cob(II)yrinate a,c-diamide biosynthesis I (early cobalt insertion)

Source: MetaCyc pathway diagram

Identifier: PWY-7377

Processes:
1. SAM + uroporphyrinogen-III => precorrin-1 + SAH + H+
   catalysed by: CobA (inhibited by uroporphyrinogen-III); CorA; YKR069W; CysG
2. precorrin-1 + SAM => precorrin-2 + SAH
   catalysed by: CysG; YKR069W; CobA (inhibited by SAH); CorA
3. NAD+ + precorrin-2 => NADH + 2 H+ + sirohydrochlorin
   catalysed by: MET8; CysG; SirC
4. sirohydrochlorin + Co2+ => 2 H+ + cobalt-sirohydrochlorin
   catalysed by: CbiK; CbiX
5. cobalt-sirohydrochlorin + SAM => H+ + SAH + cobalt-factor III
   catalysed by: CbiL
6. A(H2) + cobalt-factor III => cobalt-precorrin-3 + A
   catalysed by: cobalt-precorrin 3 methyltransferase [multifunctional]
7. cobalt-precorrin-3 + SAM => SAH + cobalt-precorrin-4
   catalysed by: cobalt-precorrin 3 methyltransferase [multifunctional]; CbiH
8. SAM + cobalt-precorrin-4 => SAH + cobalt-precorrin-5A + H+
   catalysed by: CbiF
9. H2O + cobalt-precorrin-5A => acetaldehyde + cobalt-precorrin-5B + H+
   catalysed by: CbiG
10. cobalt-precorrin-5B + SAM => cobalt-precorrin-6A + SAH
   catalysed by: CbiD
11. NADH + cobalt-precorrin-6A => NAD+ + cobalt-precorrin-6B
   catalysed by: CbiJ
12. H+ + SAM + cobalt-precorrin-6B => CO2 + cobalt-precorrin-7 + SAH
   catalysed by: CbiT
13. SAM + cobalt-precorrin-7 => SAH + cobalt-precorrin-8
   catalysed by: CbiE
14. cobalt-precorrin-8 => H+ + cobyrinate
   catalysed by: CbiC
15. 2 ATP + 2 H2O + 2 gln + cobyrinate => 2 glu + 2 H+ + cob(II)yrinate a,c-diamide + 2 ADP + 2 phosphate
   catalysed by: CobB; CbiA
